Operon: ydjXYZ-ynjABCD
Species: Escherichia coli K-12 MG1655
Database: RegulonDB 14.5
Location: 1833401-1839400, forward strand
Promoter sequences: the transcription start is the capital letter

Genes in order:
1. ydjX (b1750): DedA family protein YdjX
2. ydjY (b1751): 4Fe-4S ferredoxin-type domain-containing protein YdjY
3. ydjZ (b1752): DedA family protein YdjZ
4. ynjA (b1753): AhpD-like domain-containing protein YnjA
5. ynjB (b1754): putative ABC transporter periplasmic binding protein YnjB
6. ynjC (b1755): putative ABC transporter membrane subunit YnjC
7. ynjD (b1756): putative ABC transporter ATP-binding protein YnjD

Transcription units:
- ydjX, ydjY, ydjZ, ynjA, ynjB, ynjC, ynjD. Weak evidence.
